# Suleiman-El-Hattab syndrome
KEGG disease H02759
Category: Congenital malformation

Suleiman-El-Hattab syndrome is an autosomal recessive syndrome characterized by developmental delay, acquired microcephaly, distinctive facial features, and multiple congenital anomalies involving skeletal, cardiac, and renal systems. It has been reported that homozygous loss-of-function mutations in TASP1 cause this syndrome. TASP1 encodes an activator of the histone methyltransferases KMT2A and KMT2D, which are essential for histone methylation and transcription regulation.

Genes:
TASP1 (taspase 1)

Classification:
Human diseases in ICD-11 classification > 20 Developmental anomalies > Multiple developmental anomalies or syndromes > LD2F  Syndromes with multiple structural anomalies, without predominant body system involvement

Cross-references:
ICD-11: LD2F.Y
OMIM: 618950

References:
Suleiman J et al. TASP1 is deleted in an infant with developmental delay, microcephaly, distinctive facial features, and multiple congenital anomalies. Clin Genet 94:170-173 (2018) doi:10.1111/cge.13258
Suleiman J et al. Homozygous loss-of-function variants of TASP1, a gene encoding an activator of the histone methyltransferases KMT2A and KMT2D, cause a syndrome of developmental  delay, happy demeanor, distinctive facial features, and congenital anomalies. Hum Mutat 40:1985-1992 (2019) doi:10.1002/humu.23844
